MNXR132855: cytokinin dehydrogenase

Reaction: Reduced acceptor (MNXM1102420) + 3-methyl-2-butenal (MNXM1359) + adenine (MNXM168) = ubiquinone-1 (MNXM113802) + N(6)-dimethylallyladenine (MNXM727256) + H2O (WATER)
Not balanced or not checked.
EC numbers: 1.5.99.12 (cytokinin dehydrogenase)

The same reaction in each source database:
- SABIO-RK 6657: H2O + N6-(delta2-Isopentenyl)-adenine + 2,3-Dimethoxy-5-methyl-6-(3-methyl-2-butenyl)-1,4-benzoquinone = Adenine + Reduced acceptor + 3-Methylbut-2-enal
